Biosynthesis of MK-8 in Enterobacter cloacae

Organism: Enterobacter cloacae (NCBI taxon 550)
Biosynthetic class: other
Locus: EU606203.1
Annotation: completeness unknown, quality questionable.

Compounds
MK-8: C51H72O2, 716.5532 Da; SMILES CC(C)=CCCC(C)=CCCC(C)=CCCC(C)=CCCC(C)=CCCC(C)=CCCC(C)=CCCC(C)=CCC1=C(C)C(=O)C2=C(C=CC=C2)C1=O; database ids npatlas:NPA08437

Genes, in cluster order
ACD75086.1 (115 aa, + strand): NADH dehydrogenase subunit N
ACD75087.1 (334 aa, - strand): putative chemotaxis signal trancription protein. predicted role: regulatory
ACD75088.1 (305 aa, - strand): ribonuclease Z
ACD75089.1 (153 aa, + strand): GCN-related N-acetyltransferase
elaB (ACD75090.1; 101 aa, + strand): ElaB
menF (ACD75091.1; 431 aa, + strand): MenF. predicted role: biosynthetic, additional
menD (ACD75092.1; 556 aa, + strand): MenD. predicted role: biosynthetic, additional; domains TPP_enzyme_N, TPP_enzyme_C
yfbB (ACD75093.1; 258 aa, + strand): YfbB. predicted role: biosynthetic, additional; domains PF00561, Abhydrolase_6
menB (ACD75094.1; 285 aa, + strand): MenB. predicted role: biosynthetic, additional; domain order ECH
menC (ACD75095.1; 321 aa, + strand): MenC. predicted role: biosynthetic, additional
menE (ACD75096.1; 453 aa, + strand): MenE. predicted role: biosynthetic, additional; domain order AMP-binding
tctA (ACD75097.1; 202 aa, - strand): TctA

References: PMID 18811645